MIR548H1 (Homo sapiens): relations recorded in Comparative Toxicogenomics Database

MIR548H1 is affected by chromium(6+) [PMID 35101437]; decabromodiphenyl ether [PMID 34166751].